(7R)-7-hydroxydeoxyspectinabilin (cpd48284) in ModelSEED biochemistry

formula C28H33NO6, charge 0, mass 479.572; SMILES COc1oc([C@H](O)C/C(C)=C/C(C)=C/C(C)=C/C(C)=C/c2ccc([N+](=O)[O-])cc2)c(C)c(=O)c1C; InChIKey DKZYQJCEGFWXFH-HVDDNSJDSA-N

MetaCyc CPD-21837

Formed in:
- O2 + 2 H+ + 2 Reduced-ferredoxins + deoxyspectinabilin <=> H2O + 2 Oxidized-ferredoxins + (7R)-7-hydroxydeoxyspectinabilin (rxn58973)
Consumed in:
- O2 + 2 H+ + 2 Reduced-ferredoxins + (7R)-7-hydroxydeoxyspectinabilin <=> 2 H2O + 2 Oxidized-ferredoxins + spectinabilin (rxn59931)